Pathway figure: A diagram of the Trp biosynthetic pathway showing some key enzymes and their products
Paper: Increasing Tryptophan Synthesis in a Forage Legume  Astragalus sinicus by Expressing the Tobacco  Feedback-Insensitive Anthranilate Synthase (ASA2) Gene. Hyeon-Je Cho, et al. Plant Physiol. 2000 Jul;123(3):1069-1076. PMC59070, F1

Caption: A diagram of the Trp biosynthetic pathway showing some key enzymes and their products. There are actually seven enzymes before chorismate.
